Curated chemical-gene interactions, Comparative Toxicogenomics Database
Organism: Danio rerio

The compound results in decreased expression of mRNA:
- cp, cyp2k19, cyp3a65, fabp10a, gc, tfa (PMID 26946349)

The compound results in increased expression of mRNA:
- tp53 (PMID 26946349)

Compound: coumarin (MeSH C030123)
